inositol polyphosphate multiple-kinase (inositol polyphosphate multiple-kinase 2-alpha, IPK2a, UniProt Q9LY23)

Organism: Arabidopsis thaliana
EC: 2.7.1.140; 2.7.1.151

Function:
Inositol polyphosphate multiple-kinase is an enzyme in the cytosol that catalyzes two reactions in the phytate biosynthesis pathway. The first reaction is the conversion of D-myo-inositol (1,3,4,6)-tetrakisphosphate into D-myo-inositol 1,3,4,5,6-pentakisphosphate (EC: 2.7.1.140). The second reaction is the conversion of D-myo-inositol (1,3,4,5)-tetrakisphosphate into D-myo-inositol 1,3,4,5,6-pentakisphosphate (EC: 2.7.1.151). In Arabidopsis thaliana, inositol polyphosphate multiple-kinase is encoded by 2 differentially expressed genes (IPK2a and IPK2b).

Reactions catalysed:
1D-Myo-inositol 1,3,4,6-tetrakisphosphate + Adenosine triphosphate => Inositol 1,3,4,5,6-pentakisphosphate + Adenosine diphosphate + Hydrogen Ion
Inositol 1,3,4,5-tetraphosphate + Adenosine triphosphate => Inositol 1,3,4,5,6-pentakisphosphate + Adenosine diphosphate + Hydrogen Ion